Reaction: (2E,5E)-dodeca-2,5-dienoyl-CoA (MNXM164159) = (3Z,5E)-dodecadienoyl-CoA (MNXM36088)
Mass and charge balanced.
Compounds:
- (2E,5E)-dodeca-2,5-dienoyl-CoA (MNXM164159; metacycM:CPD-15689), C33H50N7O17P3S, charge -4, SMILES CCCCCC/C=C/C/C=C/C(=O)SCCNC(=O)CCNC(=O)[C@H](O)C(C)(C)COP(=O)([O-])OP(=O)([O-])OC[C@H]1O[C@@H](N2C=NC3=C2N=CN=C3N)[C@H](O)[C@@H]1OP(=O)([O-])[O-]
- (3Z,5E)-dodecadienoyl-CoA (MNXM36088; chebi:156333), C33H50N7O17P3S, charge -4, SMILES CCCCCC/C=C/C=C\CC(=O)SCCNC(=O)CCNC(=O)[C@H](O)C(C)(C)COP(=O)([O-])OP(=O)([O-])OC[C@H]1O[C@@H](N2C=NC3=C2N=CN=C3N)[C@H](O)[C@@H]1OP(=O)([O-])[O-]

The same reaction in each source database:
- MetaCyc: (3Z,5E)-dodec-3,5-dienoyl-CoA => (2E,5E)-dodeca-2,5-dienoyl-CoA
- ModelSEED: (3Z,5E)-dodeca-3,5-dienoyl-CoA = (2E,5E)-dodeca-2,5-dienoyl-CoA

Names: Delta(3)-Delta(2)-enoyl-CoA isomerase
EC numbers: 5.3.3.8 (Delta(3)-Delta(2)-enoyl-CoA isomerase)
Source identifiers: MetaCyc RXN-14800, ModelSEED rxn41878
MetaNetX MNXR118938
